MNXR101378: Mannosidase I, endoplasmic reticulum (g1m6masnB1-producing)

Reaction: D-mannose (MNXM1364107) + Glucosyl-(alpha-D-mannosyl)6-beta-D-mannosyl-diacetylchitobiosyl-L-asparagine (protein) (MNXM7383) = Glucosyl-(alpha-D-mannosyl)7-beta-D-mannosyl-diacetylchitobiosyl-L-asparagine, isoform C (protein) (MNXM7385) + H2O (WATER)
Not balanced or not checked.

The same reaction in each source database:
- BiGG MAN1_6B1er (Mannosidase I, endoplasmic reticulum (g1m6masnB1-producing)): Glucosyl-(alpha-D-mannosyl)6-beta-D-mannosyl-diacetylchitobiosyl-L-asparagine (protein) + D-Mannose = H2O H2O + Glucosyl-(alpha-D-mannosyl)7-beta-D-mannosyl-diacetylchitobiosyl-L-asparagine, isoform C (protein)
